Pathway figure: Clinical implication of genetic composition and molecular mechanism on treatment strategies of HER2-positive breast cancers
Paper: Clinical implication of genetic composition and molecular mechanism on treatment strategies of HER2-positive breast cancers. Christopher Y.C. Chow, et al. Front Oncol. 2022;12:964824. PMC9659858, F1
Possible Homo sapiens genes, matched automatically to the figure's text: CCL2, IL6, BAX, BCL2, PTEN, PAK1, PDK1, TSC1, TSC2, CCND1, CDK4, CDK6, E2F1
Possible Mus musculus genes, matched automatically to the figure's text: Ccl2, Il6, Bax, Bcl2, Pten, Pak1, Pdk1, Tsc1, Tsc2, Ccnd1, Cdk4, Cdk6, E2f1

Caption: Crosstalk Between the PI3K/AKT, NF-kappaB, and Cyclin D1-CDK4/6-pRb Pathways. (A) PI3K is a heterodimeric protein consisting of regulatory (p85) and catalytic (p110) components. The p85 regulatory subunit contains two SH2 groups. PI3K interacts with Ptdlns (–) P3 (PIP3) and the effector AKT. The activated TKD of HER2 receptor recruits PI3K towards the cell membrane and activates the p85 regulatory components (). The p110 catalytic component then in turn phosphorylates the PIP3 membrane phospholipid which recruits the plekstrin homology (PH) domain of the AKT protein. The activated PIP3 also binds to 3-phosphoinositol-dependent protein kinase-1 (PDK1) allowing it to access and phosphorylate the Thr308 catalytic unit of AKT. The activated AKT then moves to the cell to activate a number of cellular processes stimulating cell growth and inhibiting cell apoptosis. One of the main roles is to phosphorylate and inhibit tuberous sclerosis complex (TSC) subunits 1 and 2 (TSC1/2) and activate mTOR complex 1 (mTORC1), which in turn activates ribosomal protein S6 kinase (S6K) and ribosomal S6 to promote protein synthesis and cell growth (). (B) NF-kappaB can be activated by the classical canonical cascade starting from the cell surface receptor and by the alternative non-canonical cascade. The signal from the activated TKD of HER2 receptor is transferred into the cytoplasm and activates NF-kappaB by the classical canonical pathway (). The activation involves IKKalpha and IKKbeta catalytic subunits of the IkappaB kinase (IKK) complex which degrades the IkappaB inhibitory protein of NF-kappaB. As a result, the released NF-kappaB dimers translocate to the nucleus and activate the downstream gene transcription, producing cytokines (IL-6, TNF-alpha, IL-4 and IL-5), chemokines (IL-8, RANTES, MIP-1alpha, MCP-1), adhesion molecules, and other enzymes that lead to the influx of T-cells, B-cells, monocytes, dendritic cells, and NK-cells into the tumor. The dynamics of these tumor infiltrating lymphocytes (TIL) will determine the aggressiveness and invasiveness of the cancer. It is well documented that cancers with higher percentage of TIL have a better response to treatment and survival outcome. (C) CDK4/6 interacts with cyclin D1 and inactivates the retinoblastoma (Rb) tumor suppressor protein (pRb) to promote the transcription factor E2F1 to control cell cycle transition from G1 to S phase (). The cyclinD1-CDK4/6 complex is also responsible for the phosphorylation of TSC 1 and 2, which in turn leads to the phosphorylation of S6K and mTORC1, one of the downstream signal cascades of AKT.
